HCST (hematopoietic cell signal transducer)
Signalling relations curated in SPIKE. Organism: Homo sapiens.

- Upstream: MYC inhibits (-) HCST by transcription regulation. MYC putative target genes [Zeller 2006, PMID 17093053]
- Interacts with: KLRK1 (IP) [PMID 19254476]